USP8 (Homo sapiens): relations recorded in PhosphoSitePlus

USP8 has its phosphorylation controlled by EGFR [PMID 21983960, 23911959, 25884760, 29472535].